Proposed model of participation of SNHG1 in the regulation of signaling pathways that contribute sorafenib resistance in HCC cells
LncRNA SNHG1 contributes to sorafenib resistance by activating the Akt pathway and is positively regulated by miR-21 in hepatocellular carcinoma cells. Weidong Li, et al. J Exp Clin Cancer Res. 2019;38:183. PMC6499991, F6

A proposed model of participation of SNHG1 in the regulation of signaling pathways that contribute sorafenib resistance in HCC cells. “→” indicates positive regulation or activation; “⊥”, negative regulation or blockade. “+P” indicates the enhancement of protein phosphorylation, while “-P”, the reduction of protein phosphorylation. A dotted line indicates the mechanisms investigated in previous studies, while a solid line, the mechanisms investigated in the present study. Abbreviations: 4EBP1, eukaryotic translation initiation factor 4E-binding protein 1; GSK-3β, glycogen synthase kinase 3β; LC3, microtubule-associated protein 1 light chain 3; mTOR, mammalian target of rapamycin; PTEN, phosphatase and tensin homolog; S6K, ribosomal protein S6 kinase; miR-21, microRNA-21; SLC3A2, solute carrier family 3 member 2; SNHG1, small nucleolar RNA host gene 1

Candidate Homo sapiens genes, from OCR of the figure and alias matching: SNHG1, SLC3A2, PTEN, MTOR, CCND1
